Key Macrophage Responses to Infection With Mycobacterium tuberculosis Are Co-Regulated by microRNAs and DNA Methylation
Key Macrophage Responses to Infection With Mycobacterium tuberculosis Are Co-Regulated by microRNAs and DNA Methylation. Monika Looney, et al. Front Immunol. 2021;12:685237. PMC8204050, F7

DMRs DEGs and DE miRNA targets intersect at the AMPK signaling pathway. Genes that were differentially methylated, differentially expressed, or targeted by candidate miRNAs were subjected to functional enrichment KEGG analysis. These genes were most significantly associated with the AMPK signaling pathway. Genes which are only differentially methylated are highlighted in cyan. Genes which are only differentially expressed are highlighted in red. Genes which are differentially methylated, differentially expressed, and regulated by one or more miRNA are highlighted in purple. Light green boxes represent other pathway genes that were not found to be significantly in our studies.

Text mining of the figure suggests these Homo sapiens genes: INS, CFTR, CD36, F2, TSC2, SIRT1, POC1A, RHEB, FAS, CYC1
